betamethasone sodium phosphate
Homo sapiens, Comparative Toxicogenomics Database, MeSH C028994

Effects on cell and tissue processes:
- betamethasone sodium phosphate promotes the reaction [Benzalkonium Compounds results in increased cell death], in Chondrocytes, Cells, Cultured (PMID 20048105)
